BRF1 (SGD:S000003478)
GO-CAM causal activity model. Organism: Saccharomyces cerevisiae S288C.

Annotated activities:
- BRF1 has DNA binding [PMID 9271407]
- BRF1 has RNA polymerase III core binding [PMID 9689057]
- BRF1 has RNA polymerase III core binding; input RPC34 [PMID 7995525]
- BRF1 has TBP-class protein binding; input SPT15 [PMID 15190063]
- BRF1 has TFIIIC-class transcription factor complex binding; input TFC4 [PMID 12930823]
- BRF1 has TFIIIC-class transcription factor complex binding [PMID 12930823]
- BRF1 acts in DNA-templated transcription open complex formation [PMID 11387215]
- BRF1 acts in RNA polymerase III preinitiation complex assembly [PMID 11387215]
- BRF1 has zinc ion binding [PMID 30358795]
Other statements:
- BRF1 (part of transcription factor TFIIIB complex) [PMID 1458536]